# Other restrictive cardiomyopathy
Organism: Homo sapiens
Source: DisGeNet, disease

Members (5):
- FLNC, KIF20A, MYPN, TNNI3, TNNT2